Automatic matches of the figure's words to Homo sapiens gene names (unchecked): SAT1, SLC35A2, CS, MAML3

Caption: Anthocyanin biosynthesis pathway. The anthocyanin biosynthesis pathway was revealed by KEGG analysis. Small boxes denote proteins or enzymes (with EC numbers), while red boxes are the products encoded by candidate target genes. Specific genes or enzymes are indicated in green for some species. Small circles represent metabolites, and arrows represent the different metabolic pathways.
Paper: Identification of Known and Novel MicroRNAs in Raspberry Organs Through High-Throughput Sequencing. Gengxuan Yan, et al. Front Plant Sci. 2020;11:728. PMC7284492, F7
Pathway figure: Anthocyanin biosynthesis pathway
